PIGU, phosphatidylinositol glycan anchor biosynthesis, class U (Homo sapiens)
============================================================

Lipid-related gene in the LIPID MAPS Proteome Database (LMP006763). Gene ID 128869. UniProt Q9H490.

Synonyms: CDC91L1; GAB1
Map Location: 20q11.22
Summary: The protein encoded by this gene shares similarity with Saccharomyces cerevisiae Cdc91, a predicted integral membrane protein that may function in cell division control. The protein encoded by this gene is the fifth subunit of GPI transamidase that attaches GPI-anchors to proteins. [provided by RefSeq, Jul 2008]
Function: Component of the GPI transamidase complex. May be involved in the recognition of either the GPI attachment signal or the lipid portion of GPI.
Pathway: Glycolipid biosynthesis; glycosylphosphatidylinositol- anchor biosynthesis.
Similarity: Belongs to the PIGU family.
Subcellular Location: Endoplasmic reticulum membrane {ECO
Subunit: Forms a complex with PIGK/GPI8, PIGS, PIGT and GPAA1/GAA1.
KEGG pathways: Glycosylphosphatidylinositol(GPI)-anchor biosynthesis; Metabolic pathways
Reactome pathways: Attachment of GPI anchor to uPAR
GO process: attachment of GPI anchor to protein (IMP); cellular protein metabolic process (TAS); C-terminal protein lipidation (TAS); GPI anchor biosynthetic process (IDA); post-translational protein modification (TAS); regulation of JAK-STAT cascade (IDA)
GO component: endoplasmic reticulum membrane (TAS); GPI-anchor transamidase complex (IDA); integral component of endoplasmic reticulum membrane (IC); membrane (IDA); plasma membrane (IDA)
Domains: GPI transamidase subunit PIG-U